Regulon: SO0072 regulon
Species: Shewanella sp ANA-3
Database: RegPrecise 3
Biological process: Hypothetical ABC transporter
Regulator family: GntR/Others
Regulator locus tag: Shewana3_0077
Regulog: SO0072 - Shewanellaceae
Regulator type: Transcription factor
Regulation mode: repressor
Size: 7 genes in 2 operons
Method: comparative genomics reconstruction; positions are relative to the first gene's start codon

Regulated operons:
Operon SO0072-SO0073-SO0074
  Site: TGTATCAATGTATTAATACA at -34 (score 7.1)
  SO0072 (Shewana3_0077): Transcriptional regulator, GntR family, YtrA subfamily
  SO0073 (Shewana3_0078): ABC transporter, ATP-binding protein
  SO0074 (Shewana3_0079): ABC transporter permease protein
Operon PF00561-COG4555-COG1668-SO0068
  Site: TGTATTAATACATTGATACA at -78 (score 7.1)
  PF00561 (Shewana3_0076): Hydrolase, alpha/beta hydrolase fold family
  COG4555 (Shewana3_0075): Putative ABC-type Na+ transport system, ATPase component
  COG1668 (Shewana3_0074): Predicted ABC-type Na+ efflux pump, permease component
  SO0068 (Shewana3_0073): hypothetical protein
